MMS22L: pathway-derived functional interactions
Reactome functional interaction network. Organism: Homo sapiens.

MMS22L is acted on by [expression control] BRCA1.